A compound

## Properties
Formula: C6H5FO4
Exact mass: 160.0172
Mol weight: 160.10

## Reactions
3-Fluorocatechol + Oxygen <=> this compound (R08114, EC 1.13.11.1)
this compound <=> 5-Fluoromuconolactone (R08119, EC 5.5.1.7)

## Pathways
Fluorobenzoate degradation (map00364)
Microbial metabolism in diverse environments (map01120)

This compound is 2-Fluoro-cis,cis-muconate.
KEGG compound C16475

## Cross-references
PubChem: 47205771
ChEBI: 80517
J-GLOBAL: J2.802.671D
